# atRetinoicAcid (made or released through ALDH1A2)
Organism: Homo sapiens

Receptors in cell-cell communication lists:
1. RARA+CRABP2: listed by CellPhoneDB v5; Signaling by Retinoic Acid; ligand-receptor
2. RARA+RXRA+CRABP2: listed by CellPhoneDB v5; Signaling by Retinoic Acid; ligand-receptor
3. RARB+CRABP2: listed by CellPhoneDB v5; Signaling by Retinoic Acid; ligand-receptor
4. RARB+RXRB+CRABP2: listed by CellPhoneDB v5; Signaling by Retinoic Acid; ligand-receptor
5. RARG+CRABP2: listed by CellPhoneDB v5; Signaling by Retinoic Acid; ligand-receptor
6. RARG+RXRG+CRABP2: listed by CellPhoneDB v5; Signaling by Retinoic Acid; ligand-receptor
7. RORB (Nuclear receptor ROR-beta): listed by CellPhoneDB v5; Signaling by Retinoic Acid; ligand-receptor
8. RXRA+CRABP2: listed by CellPhoneDB v5; Signaling by Retinoic Acid; ligand-receptor
9. RXRB+CRABP2: listed by CellPhoneDB v5; Signaling by Retinoic Acid; ligand-receptor
10. RXRG+CRABP2: listed by CellPhoneDB v5; Signaling by Retinoic Acid; ligand-receptor